docosahexaenoate biosynthesis III (6-desaturase, mammals)
Source: HumanCyc, through Pathway Commons. Organism: Homo sapiens.
These relations were computed from reaction records, so a cited paper may support only one of the underlying steps.

Relations between its molecules:
ELOVL2 catalyses a step that precedes the step catalysed by HSD17B12 [PMID 12371743, 12482854].
ELOVL5 catalyses a step that precedes the step catalysed by HSD17B12 [PMID 10970790, 12482854].
malonyl-CoA(5-) is consumed under control of ELOVL2 [PMID 1834642, 5411545, 8609415, 8832760, 9704073, 9732298 and 11 more]; ELOVL5 [PMID 8609415, 8832760, 9732298, 10899997, 10970790, 12323085 and 8 more].
(5Z,8Z,11Z,14Z,17Z)-icosapentaenoyl-CoA(4-) is consumed under control of ELOVL2 [PMID 12371743]; ELOVL5 [PMID 10970790].
(7Z,10Z,13Z,16Z,19Z)-3-oxodocosapentaenoyl-CoA(4-) is consumed under control of HSD17B12 [PMID 12482854].
(7Z,10Z,13Z,16Z,19Z)-docosapentaenoyl-CoA(4-) is consumed under control of ELOVL2 [PMID 12371743].
(9Z,12Z,15Z,18Z,21Z)-tetracosapentaenoyl-CoA(4-) is consumed under control of FADS2 [PMID 11988075, 12713571].
(3S,6Z,9Z,12Z,15Z,18Z,21Z)-3-hydroxytetracosahexaenoyl-CoA(4-) is consumed under control of EHHADH [PMID 19202133].
(2E,6Z,9Z,12Z,15Z,18Z,21Z)-tetracosaheptaenoyl-CoA(4-) is consumed under control of EHHADH [PMID 15060085, 19202133].
hydrogen donor is used to produce acceptor [PMID 3107223, 3931955, 6406469, 9378846, 10027795, 11050152 and 4 more]; (7Z,10Z,13Z,16Z,19Z)-docosapentaenoyl-CoA(4-).
Each of glycerolipid, (4Z,7Z,10Z,13Z,16Z,19Z)-docosahexaenoyl-CoA(4-) is used to produce coenzyme A(4-).
coenzyme A(4-) is used to produce acetyl-CoA(4-) [PMID 238571, 676035, 1121274, 1127438, 1358203, 1371749 and 117 more]; (4Z,7Z,10Z,13Z,16Z,19Z)-docosahexaenoyl-CoA(4-).
malonyl-CoA(5-) is used to produce coenzyme A(4-) [PMID 1735445, 1834642, 1988962, 2355017, 2669958, 5411545 and 31 more]; (7Z,10Z,13Z,16Z,19Z)-3-oxodocosapentaenoyl-CoA(4-), (9Z,12Z,15Z,18Z,21Z)-3-oxotetracosapentaenoyl-CoA(4-).
(5Z,8Z,11Z,14Z,17Z)-icosapentaenoyl-CoA(4-) is used to produce (7Z,10Z,13Z,16Z,19Z)-3-oxodocosapentaenoyl-CoA(4-), coenzyme A(4-).
(7Z,10Z,13Z,16Z,19Z)-3-oxodocosapentaenoyl-CoA(4-) is used to produce (3R,7Z,10Z,13Z,16Z,19Z)-3-hydroxydocosapentaenoyl-CoA(4-).
(7Z,10Z,13Z,16Z,19Z)-docosapentaenoyl-CoA(4-) is used to produce (9Z,12Z,15Z,18Z,21Z)-3-oxotetracosapentaenoyl-CoA(4-), coenzyme A(4-).
(9Z,12Z,15Z,18Z,21Z)-3-oxotetracosapentaenoyl-CoA(4-) is used to produce (3R,9Z,12Z,15Z,18Z,21Z)-3-hydroxytetracosapentaenoyl-CoA(4-).
(9Z,12Z,15Z,18Z,21Z)-tetracosapentaenoyl-CoA(4-) is used to produce (6Z,9Z,12Z,15Z,18Z,21Z)-tetracosahexaenoyl-CoA(4-).
(6Z,9Z,12Z,15Z,18Z,21Z)-tetracosahexaenoyl-CoA(4-) is used to produce (2E,6Z,9Z,12Z,15Z,18Z,21Z)-tetracosaheptaenoyl-CoA(4-), hydrogen peroxide.
(6Z,9Z,12Z,15Z,18Z,21Z)-3-oxotetracosahexaenoyl-CoA(4-) is used to produce (4Z,7Z,10Z,13Z,16Z,19Z)-docosahexaenoyl-CoA(4-), acetyl-CoA(4-).
(3S,6Z,9Z,12Z,15Z,18Z,21Z)-3-hydroxytetracosahexaenoyl-CoA(4-) is used to produce (6Z,9Z,12Z,15Z,18Z,21Z)-3-oxotetracosahexaenoyl-CoA(4-).
(2E,6Z,9Z,12Z,15Z,18Z,21Z)-tetracosaheptaenoyl-CoA(4-) is used to produce (3S,6Z,9Z,12Z,15Z,18Z,21Z)-3-hydroxytetracosahexaenoyl-CoA(4-).
(3R,7Z,10Z,13Z,16Z,19Z)-3-hydroxydocosapentaenoyl-CoA(4-) is used to produce (2E,7Z,10Z,13Z,16Z,19Z)-docosahexaenoyl-CoA(4-).
(2E,7Z,10Z,13Z,16Z,19Z)-docosahexaenoyl-CoA(4-) is used to produce (7Z,10Z,13Z,16Z,19Z)-docosapentaenoyl-CoA(4-), acceptor.
(3R,9Z,12Z,15Z,18Z,21Z)-3-hydroxytetracosapentaenoyl-CoA(4-) is used to produce (2E,9Z,12Z,15Z,18Z,21Z)-tetracosahexaenoyl-CoA(4-).
(2E,9Z,12Z,15Z,18Z,21Z)-tetracosahexaenoyl-CoA(4-) is used to produce (9Z,12Z,15Z,18Z,21Z)-tetracosapentaenoyl-CoA(4-).
EHHADH controls production of (6Z,9Z,12Z,15Z,18Z,21Z)-3-oxotetracosahexaenoyl-CoA(4-) [PMID 19202133]; (3S,6Z,9Z,12Z,15Z,18Z,21Z)-3-hydroxytetracosahexaenoyl-CoA(4-) [PMID 15060085, 19202133].
ELOVL2 controls production of coenzyme A(4-) [PMID 1834642, 5411545, 8609415, 8832760, 9704073, 9732298 and 11 more]; (7Z,10Z,13Z,16Z,19Z)-3-oxodocosapentaenoyl-CoA(4-), (9Z,12Z,15Z,18Z,21Z)-3-oxotetracosapentaenoyl-CoA(4-) [PMID 12371743].
ELOVL5 controls production of coenzyme A(4-) [PMID 8609415, 8832760, 9732298, 10899997, 10970790, 12323085 and 8 more]; (7Z,10Z,13Z,16Z,19Z)-3-oxodocosapentaenoyl-CoA(4-) [PMID 10970790].
FADS2 controls production of (6Z,9Z,12Z,15Z,18Z,21Z)-tetracosahexaenoyl-CoA(4-) [PMID 11988075, 12713571].
HSD17B12 controls production of (3R,7Z,10Z,13Z,16Z,19Z)-3-hydroxydocosapentaenoyl-CoA(4-) [PMID 12482854].
hydrogen donor reacts with (2E,7Z,10Z,13Z,16Z,19Z)-docosahexaenoyl-CoA(4-).
glycerolipid reacts with (4Z,7Z,10Z,13Z,16Z,19Z)-docosahexaenoyl-CoA(4-).
coenzyme A(4-) reacts with (6Z,9Z,12Z,15Z,18Z,21Z)-3-oxotetracosahexaenoyl-CoA(4-).
malonyl-CoA(5-) reacts with (5Z,8Z,11Z,14Z,17Z)-icosapentaenoyl-CoA(4-), (7Z,10Z,13Z,16Z,19Z)-docosapentaenoyl-CoA(4-).

Genes (5): EHHADH, ELOVL2, ELOVL5, FADS2, HSD17B12
Small molecules (21): (2E,6Z,9Z,12Z,15Z,18Z,21Z)-tetracosaheptaenoyl-CoA(4-); (2E,7Z,10Z,13Z,16Z,19Z)-docosahexaenoyl-CoA(4-); (2E,9Z,12Z,15Z,18Z,21Z)-tetracosahexaenoyl-CoA(4-); (3R,7Z,10Z,13Z,16Z,19Z)-3-hydroxydocosapentaenoyl-CoA(4-); (3R,9Z,12Z,15Z,18Z,21Z)-3-hydroxytetracosapentaenoyl-CoA(4-); (3S,6Z,9Z,12Z,15Z,18Z,21Z)-3-hydroxytetracosahexaenoyl-CoA(4-); (4Z,7Z,10Z,13Z,16Z,19Z)-docosahexaenoyl-CoA(4-); (5Z,8Z,11Z,14Z,17Z)-icosapentaenoyl-CoA(4-); (6Z,9Z,12Z,15Z,18Z,21Z)-3-oxotetracosahexaenoyl-CoA(4-); (6Z,9Z,12Z,15Z,18Z,21Z)-tetracosahexaenoyl-CoA(4-); (7Z,10Z,13Z,16Z,19Z)-3-oxodocosapentaenoyl-CoA(4-); (7Z,10Z,13Z,16Z,19Z)-docosapentaenoyl-CoA(4-); (9Z,12Z,15Z,18Z,21Z)-3-oxotetracosapentaenoyl-CoA(4-); (9Z,12Z,15Z,18Z,21Z)-tetracosapentaenoyl-CoA(4-); acceptor; acetyl-CoA(4-); coenzyme A(4-); glycerolipid; hydrogen donor; hydrogen peroxide; malonyl-CoA(5-)